MNXR154807: Metabolism (Formation/Degradation) of AspProLys

Reaction: L-proline (MNXM114) + L-lysine (MNXM1364268) + L-aspartate (MNXM1364497) = Aspartyl-Prolyl-Lysine (MNXM744656) + 2 H2O (WATER)
Mass and charge balanced.

The same reaction in each source database:
- BiGG ASPPROLYSr (Metabolism (Formation/Degradation) of AspProLys): L-Aspartate + L-Lysine + L-Proline = 2 H2O H2O + Aspartyl-Prolyl-Lysine
- VMH ASPPROLYSr: 2 Water + Aspartyl-Prolyl-Lysine => L-aspartate + L-lysine + L-proline
